A KEGG ortholog group

## Diseases
* Brain malformations and seizures by impaired function of TRiC (H02843)

## Functional classification
* KEGG Orthology (KO) > Brite Hierarchies > Protein families: genetic information processing > Chaperones and folding catalysts
* KEGG Orthology (KO) > Brite Hierarchies > Protein families: signaling and cellular processes > Cilium and associated proteins
* KEGG Orthology (KO) > Brite Hierarchies > Protein families: signaling and cellular processes > Exosome
* Chaperones and folding catalysts > Heat shock proteins > HSP60 / Chaperonin
* Cilium and associated proteins > Primary cilia and associated proteins > BBS-CCT complex
* Exosome > Exosomal proteins > Exosomal proteins of haemopoietic cells  (B-cell, T-cell, DC-cell, reticulocyte, and mast cell)
* Exosome > Exosomal proteins > Exosomal proteins of colorectal cancer cells
* Exosome > Exosomal proteins > Exosomal proteins of bladder cancer cells

Name of this ortholog: T-complex protein 1 subunit gamma
KEGG ortholog K09495
Symbol: CCT3, TRIC5

## Genes in model organisms
* Homo sapiens (human): CCT3
* Mus musculus (house mouse): Cct3
* Drosophila melanogaster (fruit fly): CCT3
* Caenorhabditis elegans (nematode): cct-3
* Saccharomyces cerevisiae (budding yeast): CCT3
* Arabidopsis thaliana (thale cress): AT5G26360
* Rattus norvegicus (rat): Cct3
* Danio rerio (zebrafish): cct3
* Schizosaccharomyces pombe (fission yeast): cct3
* Oryza sativa japonica (Japanese rice): 4328872, 4341219

## References
* Seo S et al. BBS6, BBS10, and BBS12 form a complex with CCT/TRiC family chaperonins and mediate BBSome assembly. Proc Natl Acad Sci U S A 107:1488-93 (2010) doi:10.1073/pnas.0910268107
